# NoRC chromatin remodelling complex
Organism: Mus musculus
Complex Portal accession: CPX-424
Also called: Tip5:Sucrose nonfermenting protein 2 homolog; Nucleolar remodeling complex; Tip5:SWI/SNF-related matrix-associated actin-dependent regulator of chromatin subfamily A member 5; Tip5:Smarca5; TTF-I-interacting protein 5:Sucrose nonfermenting protein 2 homolog; Baz2a:Snf2h; TTF-I-interacting protein 5:Snf2h; Tip5:Snf2h; Baz2a:SWI/SNF-related matrix-associated actin-dependent regulator of chromatin subfamily A member 5

ATP-dependent nucleosome remodeling complex that represses ribosomal gene transcription. NoRC is targeted to rDNA by the interaction of its subunit Baz2a with Ttf1 (P50220) bound to the promoter-proximal target site. NoRC also binds to 150-300 nt RNAs that are complementary to the rDNA promoter (transcripts originating from the intergenic spacer that separates rRNA genes). NoRC remodels nucleosomes at the rDNA promoter and recruits histone deacetylases (e.g. Hdac1, Hdac2), histone methyltransferase and DNA methyltransferases (e.g. Dnmt1, Dnmt3b) leading to heterochromatin formation and transcriptional silencing. The interaction of NoRC with the short RNA transcripts is mediated by the TAM domain of Baz2a and it is required for NoRC binding to chromatin and heterochromatin formation.

Properties: Baz2a, the largest subunit of the NoRC complex, has the following domains important for the complex function: MBD (methyl-CpG-binding) / TAM domain is a DNA binding region and PHD finger/Bromodomain at the c-terminus that interacts with the acetylated histone H4K16.

Gene Ontology: DNA methylation-dependent heterochromatin formation (GO:0006346); histone reader activity (GO:0140566); RNA polymerase I transcription regulatory region sequence-specific DNA binding (GO:0001163); NoRC complex (GO:0090536); RNA binding (GO:0003723); nucleolus (GO:0005730); negative regulation of transcription from RNA polymerase I promoter (GO:0016479); chromatin silencing at rDNA (GO:0000183); heterochromatin assembly (GO:0031507); histone deacetylase binding (GO:0042826)

Components:
- Baz2a (Bromodomain adjacent to zinc finger domain protein 2A, UniProt Q91YE5)
- Smarca5 (SWI/SNF-related matrix-associated actin-dependent regulator of chromatin subfamily A member 5, UniProt Q91ZW3)

Evidence: physical interaction evidence used in manual assertion (ECO:0000353); intact:EBI-11706831